Relations of Homo sapiens PGC in Comparative Toxicogenomics Database, through Pathway Commons

PGC is affected by 17beta-hydroxy-5alpha-androstan-3-one [PMID 29581250]; 2,3-dimethoxynaphthalene-1,4-dione [PMID 17547211]; Arsenic Trioxide [PMID 17547211]; Mercury [PMID 17547211]; N-nitrosodimethylamine [PMID 17547211]; aflatoxin B1 [PMID 27153756]; ampicillin [PMID 21632981]; antimony(0) [PMID 17547211]; benzo[a]pyrene [PMID 20106945, 27901495]; bisphenol A [PMID 25181051, 30903817]; cadmium atom [PMID 17547211, 36602393]; cadmium dichloride [PMID 17547211]; calcitriol [PMID 21592394]; chromium atom [PMID 17547211]; copper(II) sulfate [PMID 19549813]; cyclosporin A [PMID 20106945, 21632981, 25562108]; dicrotophos [PMID 28302478]; dipotassium bis[mu-tartrato(4-)]diantimonate(2-) trihydrate [PMID 17547211]; fulvestrant [PMID 31601247]; nickel dichloride [PMID 17547211]; paracetamol [PMID 29067470]; perfluorononanoic acid [PMID 32588087]; permethrin [PMID 37047231]; potassium dichromate [PMID 17547211, 23608068]; quercetin [PMID 21632981].
PGC is affected by quinolin-8-ol [PMID 21632981]; tamoxifen [PMID 15590111]; testosterone [PMID 21592394]; valproic acid [PMID 29154799].